Kinetic measurements of one enzymatic reaction
Homo sapiens: indoleamine 2,3-dioxygenase (EC 1.13.11.52).
  forward direction; rate law Michaelis-Menten; recombinant; pH 6.5, 37 °C; Km(5-Hydroxy-L-tryptophan) 0.00068 ± 0.00016 M, concentration(5-Hydroxy-L-tryptophan) 3e-05 to 0.004 M, Vmax/Km(5-Hydroxy-L-tryptophan) 200 M^-1 s^-1, Vmax 0.1333 ± 0.01167 s^-1
Homo sapiens: indoleamine 2,3-dioxygenase (EC 1.13.11.52), IDO1 (P14902). Source: Expression and purification of recombinant human indoleamine 2, 3-dioxygenase (PMID 10833386).
  forward direction; cofactor Heme; recombinant; pH 6.5, 37 °C; Vmax 0.065 mol s^-1 mol^-1, Km(5-Hydroxy-L-tryptophan) 0.00044 M
Homo sapiens: indoleamine 2,3-dioxygenase (EC 1.13.11.52), IDO1 (P14902). Source: A kinetic, spectroscopic, and redox study of human tryptophan 2,3-dioxygenase (PMID 18370401).
  forward direction; cofactor Heme; rate law Michaelis-Menten; recombinant; pH 8, 25 °C; Km(5-Hydroxy-L-tryptophan) 1.7e-05 ± 1.1e-06 M, kcat 0.025 ± 0.0004 s^-1
Homo sapiens: indoleamine 2,3-dioxygenase (EC 1.13.11.52), IDO1 (P14902). Source: Human indolylamine 2,3-dioxygenase. Its tissue distribution, and characterization of the placental enzyme (PMID 3877502).
  forward direction; tissue placenta; cofactor Heme; rate law Michaelis-Menten; pH 5.5, 37 °C; Km(5-Hydroxy-L-tryptophan) 0.0004 M, Vmax 4e-07 mol s^-1 g^-1
Mus musculus: indoleamine 2,3-dioxygenase (EC 1.13.11.52).
  forward direction; rate law Michaelis-Menten; recombinant; pH 6.5, 37 °C; concentration(5-Hydroxy-L-tryptophan) 3e-05 to 0.004 M, Vmax/Km(5-Hydroxy-L-tryptophan) 833.3 M^-1 s^-1, Vmax 0.1833 ± 0.005 s^-1, Km(5-Hydroxy-L-tryptophan) 0.00021 ± 6e-05 M
Oryctolagus cuniculus: indoleamine 2,3-dioxygenase (EC 1.13.11.52). Source: Indoleamine 2,3-dioxygenase. Purification and some properties (PMID 26687).
  forward direction; tissue small intestine; pH 6.6, 24 °C; concentration(unknown compound) 0.026 to 0.39 mg/ml, Km(5-Hydroxy-L-tryptophan) 2e-05 M, Vmax 0.04333 mol s^-1 mol^-1

Reaction: O2 + 5-Hydroxy-L-tryptophan <-> 5-Hydroxy-N-formylkynurenine (SABIO-RK)